# Protocadherin gamma-B3 (gene PCDHGB3, UniProt Q9Y5G1, HMDBP07924, locus 5q31); also called PCDH-gamma-B3

Organism: Homo sapiens
Location: Cell membrane; Single-pass type I membrane protein
General function: Involved in calcium ion binding
Specific function: Potential calcium-dependent cell-adhesion protein. May be involved in the establishment and maintenance of specific neuronal connections in the brain
Domains: Cadherin (PF00028), Cadherin_2 (PF08266)

## Associated metabolites
Calcium

## Gene Ontology
Component: cell part; membrane; plasma membrane
Function: ion binding; cation binding; metal ion binding; binding; calcium ion binding
Process: cellular process; cell adhesion; cell-cell adhesion; homophilic cell adhesion

## References
PMID 15489334, PMID 10380929